Organism: Homo sapiens
Assembly: Heteropentamer

Components:
1. GABRG2 (Gamma-aminobutyric acid receptor subunit gamma-2, UniProt P18507), 1 copy
2. GABRB3 (Gamma-aminobutyric acid receptor subunit beta-3, UniProt P28472), 2 copies
3. GABRA5 (Gamma-aminobutyric acid receptor subunit alpha-5, UniProt P31644), 2 copies

Ligands: Gamma-aminobutyric acid (CHEBI:16865); Benzodiazepines (CHEBI:22720)
Disease: Childhood absence epilepsy (CAE) [MONDO:0010826]: a familial partial pediatric epilepsy syndrome usually occurring in children between the ages of 4 and 10 years. CAE is characterized by frequent (multiple per day) absence seizures associated with an increased rates of adverse behavioral, psychiatric, language, and cognitive comorbidities.; Generalized epilepsy with febrile seizures-plus (GEFS+) [MONDO:0018214]: a familial epilepsy syndrome in which family members display a seizure disorder from the GEFS+ spectrum which ranges from simple febrile seizures to the more severe phenotype of myoclonic-astatic epilepsy or Dravet syndrome.
Rhea reactions: RHEA:29823
ChEMBL targets: CHEMBL2094122
Evidence: biological system reconstruction evidence based on paralogy evidence used in manual assertion (ECO:0005546)
References: PMID 18790874, PMID 34417930, PMID 37892178, PMID 9804628

Complex: GABA-A receptor, alpha5-beta3-gamma2
Complex Portal accession: CPX-2168
Also called: GABRA5-GABRB3-GABRG2 receptor; Gamma-aminobutyric acid (GABA-A) receptor; GABA-A (a5-b3-g2) receptor; GABA-A receptor alpha5-beta3-gamma2

Ligand-gated chloride channel which acts as the main driver of fast inhibitory neurotransmission in the nervous system. GABA (CHEBI:16865), the major inhibitory neurotransmitter in the vertebrate brain, mediates neuronal inhibition by binding to the GABA/benzodiazepine receptor and opening a chloride ion-selective pore. GABA-A receptor assemble in specific combinations of receptor subunits from a pool of nineteen in a cell-type specific manner, giving rise to receptors with distinct distributions and functions in both physiological and disease states. Predominantly expressed in the cerebral cortex, the GABA-A, alpha-5 receptor subtypes constitute less than 5% of the entire receptor population but up to 25% of the receptor subtype are located in the crucial learning and memory-associated area of the brain; the hippocampus. Largely absent at GABAergic synapses, exhibit little synaptic phasic inhibition, but abundant in the dendritic regions of extrasynaptic sites, and mediate tonic inhibition with continuously occurring smaller amplitude. Their many allosteric sites, which bind compounds with anticonvulsant, anti-anxiety, analgesic, sedative and anaesthetic properties make GABA-A receptors attractive drug targets: 1) Positive allosteric modulation of GABA-A alpha-5 receptor subtypes can selectively decrease hippocampal activity and reverse psychosis-like physiological and behavioural changes in rats; may potentially help treat patients with post-traumatic stress disorder (PTSD) and comorbid psychosis; allopregnanolone (CHEBI:50169), a naturally occurring progesterone derivative, is a PAM referred to as brexanolone when used for the medical treatment of moderate to severe postpartum depression. 2) Negative-allosteric modulators for reducing their tonic inhibition have been shown to enhance learning and memory in neurological disorders such as schizophrenia, Down syndrome, and autism with a possible alternative benzodiazepine binding site.

Properties: Receptor components comprise an extracellular domain (ECD) rich in beta-sheets, a transmembrane domain (TMD) consisting of four alpha helices, and two intracellular, unstructured loops; a short M1-2 and a longer M3-4 loop, connecting the alpha-helices. The ECDs harbor the sites for the natural agonist GABA and drugs, such as benzodiazepines, while the TMD hosts the binding site for allosteric modulators such as endogenous neurosteroids. The gamma2 subunit carries the benzodiazepine binding site.

Gene Ontology: GABA-A receptor complex (GO:1902711); extracellular ligand-gated ion channel activity (GO:0005230); benzodiazepine receptor activity (GO:0008503); gamma-aminobutyric acid signaling pathway (GO:0007214); GABA-A receptor activity (GO:0004890)